DOK3: innate immunity interactions
Curated in InnateDB. Organism: Homo sapiens.

- DOK3 interacts with Grb2 (physical association). anti tag coimmunoprecipitation, epithelial cell, embryonic kidney cell line, PMID 16436051